NELL-1 signaling pathway
Review of Signaling Pathways Governing MSC Osteogenic and Adipogenic Differentiation. Aaron W. James. Scientifica (Cairo). 2013;2013:684736. PMC3874981, F5

Schematic of NELL-1 signaling pathway. NELL-1 is a secreted osteoinductive protein that binds to the cell surface receptor Integrinβ1. Binding to Integrinα3 has also been reported. Multiple intracellular signaling pathways have been shown to increase after NELL-1 stimulation, including MAPK, Hedgehog, and β-catenin dependent Wnt signaling. Although the relative importance of these pathways is still undefined, NELL-1 treatment results in increased Runx2 transcription, Runx2 phosphorylation, and induction of osteogenic programming.

Candidate Homo sapiens genes, from OCR of the figure and alias matching: NELL1, CTNNB1, SMO, APC, LEF1, TCF7, LRP5
